Regulon: GalR regulon
Species: Oenococcus oeni PSU-1
Database: RegPrecise 3
Biological process: Galactosides utilization; Galactose utilization
Effector: Galactose
Regulator family: LacI
Regulator locus tag: OEOE_0302
Regulog: GalR - Lactobacillaceae
Regulator type: Transcription factor
Regulation mode: repressor
Size: 7 genes in 1 operons
Method: comparative genomics reconstruction; positions are relative to the first gene's start codon

Regulated operons:
Operon OEOE_0356-LVIS_1906-lacS-galK-galT-galR-galM
  Site: AATATTTTAGTAAAGATTT at -231 (score 5.5)
  OEOE_0356 (OEOE_0307): Transposase, IS30 family
  LVIS_1906 (OEOE_0306): Conserved hypothetical protein
  lacS (OEOE_0305): Lactose and galactose permease, GPH translocator family
  galK (OEOE_0304): Galactokinase (EC 2.7.1.6)
  galT (OEOE_0303): Galactose-1-phosphate uridylyltransferase (EC 2.7.7.10)
  galR (OEOE_0302): Galactose utilization transcriptional regulator GalR, LacI family
  galM (OEOE_0301): Aldose 1-epimerase (EC 5.1.3.3)
